A KEGG ortholog group

The ortholog described above: (Z)-beta-ocimene synthase
KEGG ortholog K27620
Symbol: TPS13
EC: 4.2.3.228
